Caption: Production of higher alcohols from syngas via the integration of Fischer–Tropsch synthesis (FTS) and reductive hydroformylation (RHF) in a tandem process. The active sites of the solid catalyst are responsible for chain growth (number of Cn in R). The ratio between β‐H elimination and hydrogenation as chain termination steps determines the primary hydrocarbon selectivity, i.e. olefin‐to‐paraffin ratio. The activity of the molecular catalyst in olefin reductive hydroformylation relative to secondary olefin hydrogenation pathways determines the final alcohol selectivity. For completeness, the CO insertion chain‐termination pathway on the FTS catalyst is also indicated as a source for primary, strictly linear higher alcohols.
Paper: Direct Conversion of Syngas to Higher Alcohols via Tandem Integration of Fischer–Tropsch Synthesis and Reductive Hydroformylation. Kai Jeske, et al. Angew Chem Int Ed Engl. 2022 Aug 1;61(31):e202201004. PMC9400900, SF1
Pathway figure: Direct Conversion of Syngas to Higher Alcohols via Tandem Integration of Fischer–Tropsch Synthesis and Reductive Hydroformylation
